MNXR156266: CDP-ethanolamine: diacylglycerol ethanolamine phosphotransferase (16:0/22:6(4Z,7Z,10Z,13Z,16Z,19Z))

Reaction: 1,2-Diacyl-sn-glycerol(16:0/22:6(4Z,7Z,10Z,13Z,16Z,19Z)) + CDP-ethanolamine = Phosphatidylethanolamine(16:0/22:6(4Z,7Z,10Z,13Z,16Z,19Z)) + CMP
Not balanced or not checked.
Compounds:
- 1,2-Diacyl-sn-glycerol(16:0/22:6(4Z,7Z,10Z,13Z,16Z,19Z)) (MNXM1091518; biggM:12dgr160226n3)
- CDP-ethanolamine (MNXM1103456; chebi:57876), C11H19N4O11P2, charge -1, SMILES NC1=NC(=O)N([C@@H]2O[C@H](COP(=O)([O-])OP(=O)([O-])OCC[NH3+])[C@@H](O)[C@H]2O)C=C1
- Phosphatidylethanolamine(16:0/22:6(4Z,7Z,10Z,13Z,16Z,19Z)) (MNXM1093854; biggM:pe160226n3)
- CMP (MNXM1103302; chebi:60377), C9H12N3O8P, charge -2, SMILES NC1=NC(=O)N([C@@H]2O[C@H](COP(=O)([O-])[O-])[C@@H](O)[C@H]2O)C=C1

The same reaction in each source database:
- BiGG ETHAPT_PALM_DHA_c (CDP-ethanolamine: diacylglycerol ethanolamine phosphotransferase (16:0/22:6(4Z,7Z,10Z,13Z,16Z,19Z))): CMP C9H12N3O8P + H+ + Phosphatidylethanolamine(16:0/22:6(4Z,7Z,10Z,13Z,16Z,19Z)) = CDPethanolamine C11H19N4O11P2 + 1,2-Diacyl-sn-glycerol(16:0/22:6(4Z,7Z,10Z,13Z,16Z,19Z))
